1,2-propanediol biosynthesis from lactate (engineered)

Organisms with evidence: Megasphaera elsdenii, Salmonella enterica subsp. enterica serovar Typhimurium str. LT2, Escherichia coli str. K-12 substr. MG1655
Source: MetaCyc
The source copy stores no step order; order and directions below are inferred from shared metabolites.

Steps:
1. acetyl-CoA + (R)-lactate <=> acetate + (R)-lactoyl-CoA (EC 2.8.3.1; RXN-15723)
   enzyme: (R)-lactate CoA-transferase [Megasphaera elsdenii], encoded by pct (G0VND6)
2. (R)-lactoyl-CoA + NADH + H+ <=> (R)-lactaldehyde + coenzyme A + NAD+ (EC 1.2.1.87; RXN-15728)
   enzyme: CoA-dependent (R)-lactaldehyde dehydrogenase [Salmonella enterica], encoded by pduP (STM2051)
3. (R)-lactaldehyde + NADPH + H+ => (R)-propane-1,2-diol + NADP+ (EC 1.1.1.-; RXN-15743)
   enzyme: (R)-lactaldehyde reductase [Escherichia coli], encoded by yahK (b0325)
4. acetyl-CoA + (S)-lactate <=> acetate + (S)-lactoyl-CoA (EC 2.8.3.1; RXN-15724)
   enzyme: (S)-lactate CoA-transferase [Megasphaera elsdenii], encoded by pct (G0VND6)
5. (S)-lactoyl-CoA + NADH + H+ <=> (S)-lactaldehyde + coenzyme A + NAD+ (EC 1.2.1.87; RXN-15729)
   enzyme: CoA-dependent (S)-lactaldehyde dehydrogenase [Salmonella enterica], encoded by pduP (STM2051)
6. (S)-lactaldehyde + NADPH + H+ => (S)-propane-1,2-diol + NADP+ (EC 1.1.1.55; RXN-15744)
   enzyme: (S)-lactaldehyde reductase [Escherichia coli], encoded by yahK (b0325)

Genes (3): pct, pduP, yahK

Identifier: PWY-7541
Pathway class: Fermentation to Alcohols; Metabolic Clusters
Expected taxonomic range: Bacteria
